Organism: Synechococcus sp. (strain CC9902)

Sub-pathway: AMP from ADP
Step 1 of 1: Adenylate kinase, gene adk (Syncc9902_1974), UniProt Q3AW74, EC 2.7.4.3
  AMP + ATP = 2 ADP [RHEA:12973]
  Location: Cytoplasm
  Evidence for the pathway: by sequence model

Sub-pathway: AMP from adenine
Step 1 of 1: Adenine phosphoribosyltransferase, gene apt (Syncc9902_0821), UniProt Q3AYP0, EC 2.4.2.7
  AMP + diphosphate = 5-phospho-alpha-D-ribose 1-diphosphate + adenine [RHEA:16609]
  Location: Cytoplasm
  Evidence for the pathway: by sequence model

Pathway: AMP biosynthesis via salvage pathway (purine metabolism) in Synechococcus sp. (strain CC9902).
